Crosstalk of KDG molecular and network pathways
A functional genomics predictive network model identifies regulators of inflammatory bowel disease. Lauren A Peters, et al. Nat Genet. 2017 Oct;49(10):1437-1449. PMC5660607, F7

Schematic of crosstalk of KDG molecular and network pathways. The icons represent multiscale datastreams from populations of patients with IBD, including DNA, RNA, and protein collected from blood and intestine of patients across different disease stages. KDG network nodes (diamonds) regulate other network nodes in subnetworks defined by the orange edges, depicting causal regulatory relationships among the network nodes. For example, the NF-κB pathway, RAC, and its actin cytoskeleton rearrangement, RAS, the NLRP3 inflammasome pathways, and TLR and chemokine receptors are modulated by the KDGs we identified, and all have been reported as associated with IBD.

Text mining of the figure suggests these Homo sapiens genes: TLR4, DOK3, GRB2, SOS1, MYD88, DOCK2, AIF1, NLRP3, GPSM3, NCKAP1L, SRA1
